MNXR185614: reaction in the MetaNetX namespace

Reaction: (6Z,9Z,12Z,15Z)-octadecatetraenoyl-CoA (MNXM1103967) + RH (MNXM730255) = (6Z,9Z,12Z,15Z)-octadecatetraenoyl-containing glycerolipid (MNXM146019) + CoA (MNXM727276)
Not balanced or not checked.
Compounds:
- (6Z,9Z,12Z,15Z)-octadecatetraenoyl-CoA (MNXM1103967; chebi:71489), C39H58N7O17P3S, charge -4, SMILES CC/C=C\C/C=C\C/C=C\C/C=C\CCCCC(=O)SCCNC(=O)CCNC(=O)[C@H](O)C(C)(C)COP(=O)([O-])OP(=O)([O-])OC[C@H]1O[C@@H](N2C=NC3=C2N=CN=C3N)[C@H](O)[C@@H]1OP(=O)([O-])[O-]
- RH (MNXM730255; seedM:cpd11855), *, charge 0, SMILES [*]
- (6Z,9Z,12Z,15Z)-octadecatetraenoyl-containing glycerolipid (MNXM146019; chebi:90079), C18H27O*, charge 0, SMILES [*]C(=O)CCCC/C=C\C/C=C\C/C=C\C/C=C\CC
- CoA (MNXM727276; chebi:57287), C21H32N7O16P3S, charge -4, SMILES CC(C)(COP(=O)([O-])OP(=O)([O-])OC[C@H]1O[C@@H](N2C=NC3=C2N=CN=C3N)[C@H](O)[C@@H]1OP(=O)([O-])[O-])[C@@H](O)C(=O)NCCC(=O)NCCS

The same reaction in each source database:
- ModelSEED rxn44239: RH + Stearidonoyl-CoA = CoA + CPD-17278
